Variant: AKR1C2 mutation
KEGG variant 1646v1, Homo sapiens
Type: Loss of function
Gene: AKR1C2  aldo-keto reductase family 1 member C2 isoform 1

[Variations]
* mutations; OmimVar: 600450

[Networks]
* Steroid hormone biosynthesis (nt06019)

[Diseases]
* 46,XY gonadal dysgenesis (H00607)

[References]
* Fluck CE et al. Why boys will be boys: two pathways of fetal testicular androgen biosynthesis are needed for male sexual differentiation. Am J Hum Genet 89:201-18 (2011) PMID:21802064
